A KEGG ortholog group

[Functional classification]
- KEGG Orthology (KO) > Brite Hierarchies > Protein families: genetic information processing > Ribosome biogenesis
- KEGG Orthology (KO) > Brite Hierarchies > RNA family > Non-coding RNAs
- Ribosome biogenesis > Related small nucleolar RNAs > Box C/D snoRNAs > SnoRNAs act as guides for 2'-O-ribose methylation
- Non-coding RNAs > Small nucleolar RNA

This ortholog is small nucleolar RNA SNR71.
KEGG ortholog K14897
Symbol: SNR71

[Genes in model organisms]
- Saccharomyces cerevisiae (budding yeast): SNR71

[References]
- Esguerra J et al. Functional importance of individual rRNA 2'-O-ribose methylations revealed by high-resolution phenotyping. RNA 14:649-56 (2008) doi:10.1261/rna.845808
